RAS2 (SGD:S000005042)
GO-CAM causal activity model. Organism: Saccharomyces cerevisiae S288C.

Annotated activities:
- RAS2 has GTP binding [direct assay: PMID 6438624]
- RAS2 has GTPase activity [direct assay: PMID 8106517]
- RAS2 acts in cytoplasm to vacuole targeting by the Cvt pathway [mutant phenotype: PMID 15016820]
- RAS2 acts in macroautophagy [genetic interaction: PMID 15016820]
- RAS2 acts in regulation of protein localization [mutant phenotype: PMID 15917658]
- RAS2 acts in ascospore formation [mutant phenotype: PMID 2558958]
- RAS2 acts in positive regulation of transcription by galactose [mutant phenotype: PMID 16292676]
- RAS2 acts in positive regulation of pseudohyphal growth [mutant phenotype: PMID 8643578]
- RAS2 acts in regulation of cytoplasmic mRNA processing body assembly (part of cellular response to glucose starvation) [mutant phenotype: PMID 21925385]
- RAS2 acts in protein localization to bud neck (input LTE1) [genetic interaction: PMID 12782684]
Other statements:
- RAS2 (located in cell periphery) [high throughput direct assay: PMID 26928762]
- RAS2 (located in endoplasmic reticulum membrane) [direct assay: PMID 22575457]
- RAS2 (located in mitochondrion) [high throughput direct assay: PMID 24769239]
- RAS2 (located in nucleus) [direct assay: PMID 23127800]
- RAS2 (located in plasma membrane) [high throughput direct assay: PMID 16622836]